MNXR171727: reaction in the MetaNetX namespace

Reaction: 2 Fe(II)-[cytochrome b5] (MNXM1090125) + 1-O-octadecyl-2-(9Z-octadecenoyl)-sn-glycero-3-phosphoethanolamine (MNXM72744) + O2 (MNXM735438) = 2 Fe(III)-[cytochrome b5] (MNXM1090126) + 1-(1Z-octadecenyl)-2-(9Z-octadecenoyl)-sn-glycero-3-phosphoethanolamine (MNXM72854) + 2 H2O (WATER)
Not balanced or not checked.

The same reaction in each source database:
- Rhea 61956: 1-O-octadecyl-2-(9Z-octadecenoyl)-sn-glycero-3-phosphoethanolamine + 2 Fe(II)-[cytochrome b5] + O2 + 2 H(+) = 1-(1Z-octadecenyl)-2-(9Z-octadecenoyl)-sn-glycero-3-phosphoethanolamine + 2 Fe(III)-[cytochrome b5] + 2 H2O
